Pathway figure: Coinhibitory pathways in the B7-CD28 ligand-receptor family
Paper: Coinhibitory pathways in the B7-CD28 ligand-receptor family. Frank A. Schildberg, et al. Immunity. ;44(5):955-972. PMC4905708, F2
Candidate Homo sapiens genes, from OCR of the figure and alias matching: LRBA, CD80, CD86, APC, CD28, ICAM1, APCS

Caption: (a) Dynamics of CTLA-4 expression and membrane cycling. Following synthesis in the Trans Golgi Network (TGN), CTLA-4 binds to T cell receptor-interacting molecule (TRIM), promoting formation of CTLA-4-containing vesicles. TCR signaling-mediated calcium influx induces CTLA-4 release from the vesicles to the cell surface, and CTLA-4 and TRIM no longer associate. CTLA-4 externalization also depends on phospholipase D (PLD) and GTPase adenosine diphosphate ribosylation factor 1 (ARF-1). Unphosphorylated CTLA-4 cytoplasmic domain binds to the clathrin adapter protein 2 (AP-2) which promotes rapid internalization to endosomes and lysosomes. Tyrosine phosphorylation of the CTLA-4 cytoplasmic domain retards internationalization. Upon T cell activation, CTLA-4-containing endosomes are recycled to the cell surface; this is regulated by lipopolysaccharide-responsive and beige-like anchor protein (LRBA). Association of CTLA-4 with adapter protein 1 (AP-1) mediates shuttling from the TGN to lysosomal compartments for degradation, a mechanism that controls the overall abundance of CTLA-4 in the TGN.(b) CTLA-4 can exert T cell-intrinsic and T cell-extrinsic functions. Intrinsic control. (1) Inhibitory signaling. Signals through CTLA-4 can interfere with proximal signaling by the T cell receptor (TCR) and CD28. (2) Competition for ligands. CTLA-4 is the higher affinity receptor than CD28 for CD80/CD86 and can outcompete CD28 for CD80/CD86 binding. (3) Promote adhesion or reduced stop signal. CTLA-4 can increase T cell/APC adhesion through a pathway mediated by LFA1 and decrease duration of APC/T cell interactions by inhibiting the TCR-mediated stop signal, resulting in reduced T cell activation. (4) Ligand-independent inhibition. A CTLA-4 splice variant that cannot bind to ligands may inhibit T cell activation through a similar signaling pathway as full length CTLA-4. Extrinsic control(1) Reverse signaling through ligands into APCs. CTLA-4 may reverse signal through CD80 and CD86 into APCs, leading to IDO production and suppression of T cell effector responses. (2) Reduce ligand expression/availability. Secreted factors such as IL10, TGFp or soluble splice variants of CTLA-4 reduce ligand expression or availability. (3) CTLA-4 removes ligands from APCs. CTLA-4 binding to CD80 or CD86 can result in transendocytosis of the ligands from the APC, resulting in lower levels of ligands on the surface of APCs.
